Tyramine and octopamine biosynthesis (Dmel)
Organism: Drosophila melanogaster
Type: Gene Ontology causal activity model
Tdc1: non-neuronal form, expressed in the principal cells of the MT Tdc2: neuronal form

Activities:
1. tyrosine decarboxylase activity, enabled by Tdc1 [PMID 15691831]
   L-tyrosine zwitterion => tyraminium [PMID 15691831]
   occurs in: cytosol
   part of: tyramine biosynthetic process [PMID 19915121]

2. tyrosine decarboxylase activity, enabled by Tdc2 [PMID 15691831]
   L-tyrosine zwitterion => tyraminium [PMID 15691831]
   occurs in: cytosol
   part of: tyramine biosynthetic process [PMID 15691831]

3. tyramine-beta hydroxylase activity, enabled by Tbh [PMID 16376104]
   tyraminium => (2R)-4-(2-ammonio-1-hydroxyethyl)phenol [PMID 16376104]
   occurs in: cytosol
   part of: octopamine biosynthetic process [PMID 8656284]

Gene products: Tbh, Tdc1, Tdc2